Pathway figure: The solanesol biosynthetic pathway in the plastids of tobacco plants
Paper: Organ- and Growing Stage-Specific Expression of Solanesol Biosynthesis Genes in Nicotiana tabacum Reveals Their Association with Solanesol Content. Ning Yan, et al. Molecules. 2016 Nov;21(11):1536. PMC6273945, S1

Caption: The solanesol biosynthetic pathway in the plastids of tobacco plants. Enzymes in the solanesol biosynthetic pathway are abbreviated as follows: DXS, 1-deoxy-d-xylulose 5-phosphate synthase; DXR, 1-deoxy-d-xylulose 5-phosphate reductoisomerase; IspD, 2-C-methyl-d-erythritol 4-phosphate cytidylyltransferase; IspE, 4-diphosphocytidyl-2-C-methyl-d-erythritol kinase; IspF, 2-C-methyl-d-erythritol 2,4-cyclodiphosphate synthase; IspG, 1-hydroxy-2-methyl-2-(E)-butenyl 4-diphosphate synthase; IspH, 1-hydroxy-2-methyl-2-(E)-butenyl 4-diphosphate reductase; IPI, isopentenyl diphosphate isomerase; SPS, solanesyl diphosphate synthase.
